DNA ligase (NAD+)
KEGG ortholog K01972
Symbol: ligA, ligB
EC: 6.5.1.2

[Reactions catalysed]
- NAD+ + DNA(n) + 5'-Phospho-DNA(m) <=> AMP + Nicotinamide D-ribonucleotide + DNA(n+m) (R00382)

[Pathways]
- DNA replication (map03030)
- Base excision repair (map03410)
- Nucleotide excision repair (map03420)
- Mismatch repair (map03430)

[Functional classification]
- KEGG Orthology (KO) > Brite Hierarchies > Protein families: genetic information processing > DNA replication proteins
- KEGG Orthology (KO) > Brite Hierarchies > Protein families: genetic information processing > DNA repair and recombination proteins
- Enzymes > 6. Ligases > 6.5  Forming phosphoric-ester bonds > 6.5.1  Ligases that form phosphoric-ester bonds (only sub-subclass identified to date) > 6.5.1.2  DNA ligase (NAD+)
- DNA replication proteins > Prokaryotic type > DNA Replication Elongation Factors > Elongation factors (bacterial) > Other elongation factors
- DNA repair and recombination proteins > Prokaryotic type > SSBR (single strand breaks repair) > BER (base exicision repair) > DNA ligase
- DNA repair and recombination proteins > Prokaryotic type > SSBR (single strand breaks repair) > NER (nucleotide excision repair) > GGR (global genome repair) factors
- DNA repair and recombination proteins > Prokaryotic type > SSBR (single strand breaks repair) > MMR (mismatch excision repair) > DNA ligase
- DNA repair and recombination proteins > Prokaryotic type > DSBR (double strand breaks repair) > NHEJ (non-homologous end-joining) > SHDIR (short-homology-dependent illegitimate recombination) > RecET pathway

[Genes in model organisms]
- Escherichia coli K-12 MG1655: ligA, ligB
- Bacillus subtilis subsp. subtilis 168: ligA
- Mycobacterium tuberculosis H37Rv: ligA
- Pseudomonas aeruginosa PAO1: lig
- Synechocystis sp. PCC 6803: lig

[Cross-references]
- COG: COG0272
- GO: 0003911

[References]
- Sriskanda V and Shuman S. A second NAD(+)-dependent DNA ligase (LigB) in Escherichia coli. Nucleic Acids Res 29:4930-4 (2001) doi:10.1093/nar/29.24.4930
- Tabor S. DNA ligases. Curr Protoc Mol Biol Chapter 3:Unit3.14 (2001) doi:10.1002/0471142727.mb0314s08
